Scn10a (MGI:MGI:108029)
GO-CAM causal activity model. Organism: Mus musculus.

Annotated activities:
- Scn10a acts causally upstream of or within sodium ion transport (occurs in neuron) [PMID 16029194]
- Scn10a acts causally upstream of or within regulation of atrial cardiac muscle cell membrane depolarization [PMID 20062061]
- Scn10a acts causally upstream of or within cardiac conduction (occurs in impulse conducting system) [PMID 20062061]
- Scn10a has voltage-gated sodium channel activity [PMID 16029194]
Other statements:
- Scn10a (located in C-fiber (part of neuron)) [PMID 16029194]
- Scn10a (located in axon (part of neuron)) [PMID 16029194]
- Scn10a (located in plasma membrane) [PMID 16029194]